Glycerolipid Metabolism in Escherichia coli O127:H6 str. E2348/69
Subsystem of iE2348C_1286, a genome-scale metabolic model of Escherichia coli O127:H6 str. E2348/69. It holds 1 reaction and 3 genes.

1. Glycerol dehydratase (GLYCDH), EC 4.2.1.30
   Glycerol => 3-Hydroxypropanal + H2O  (cytosol)
   Genes: pduD and pduC and pduE